superpathway of ergotamine biosynthesis (MetaCyc pathway; reactions matched in BKMS-react)

1. Agroclavine + NADPH + H+ + Oxygen <=> Elymoclavine + NADP+ + H2O
   enzyme:  (EC 1.14.13)
   note: This is a hypothetical reaction |CITS: [10071219]|.; natural substrates
   ids: MetaCyc RXN-11411
Gene names in square brackets are Swiss-Prot proteins with that EC number.